Mechanisms underlying the secretome of hDPSCs in protecting C2C12 myoblasts against hypoxia-induced injury
The secretome of human dental pulp stem cells protects myoblasts from hypoxia-induced injury via the Wnt/β-catenin pathway. Weihua Zhang, et al. Int J Mol Med. 2020 May;45(5):1501-1513. PMC7138287, Figure 7

Schematic representation of the mechanisms underlying the secretome of hDPSCs in protecting C2C12 myoblasts against hypoxia-induced injury. Left: Under normoxic conditions, Wnt ligands are bound to receptors on the cell membrane, followed by the inactivation of GSK-3β after phosphorylation at S9 and β-catenin gradually accumulates and is transferred into the nucleus to promote the transcription of downstream target genes. Middle: Under hypoxic conditions, the relevant Wnt ligands do not bind to the receptor and β-catenin is phosphorylated to degrade after binding GSK-3β, thereby inhibiting cell proliferation and myogenic differentiation. Right: The secretome of the hDPSC-activated Wnt1/GSK-3β/β-catenin signaling pathway is at least partly responsible for these protective effects under hypoxia. The hDPSC secretome can attenuate hypoxia-induced myoblast injury by alleviating the inhibition of viability and promoting myogenic differentiation. GSK, glycogen synthase kinase; hDPSCs, human dental pulp stem cells; HIF, hypoxia inducible factor.

Text mining of the figure suggests these Mus musculus genes: Wnt1, Ctnnb1, Hif1a
